Binding to voltage gate sodium channels during development leads to cognitive impairment
Adverse outcome pathway 442, AOP-Wiki
OECD status: WPHA/WNT Endorsed

Abstract:
This AOP describes one adverse outcome that may result from the binding of xenobiotics to Voltage Gate Sodium Channels (VGSC) during mammalian development. Binding to VGSC, the molecular-initiating event (MIE; KE1353), results in disruption of sodium channel gate kinetics (KE1977) and consequently to disruption of action potential generation (KE1983); this leads to a subsequent alteration in neurotransmission at all lifestages, but with additional consequences when it occurs during development. Neurotransmitter release is essential for neural activity and neural activity is critical for normal brain development. Disruption of neural activity during development in many brain regions including the hippocampus can negatively impact both neuroanatomy, neurophysiology, and ultimately neurological function. Therefore, chemicals that bind with VGSCs to thwart or augment neurotransmission have the potential to cause adverse effects on the developing brain. When this occurs in the developing hippocampus, it can ultimately lead to impairments in cognitive function. Herein, we discuss the implications of developmental VGSC binding, disruption of action potential generation and neurotransmission during brain development, altered hippocampal anatomy, function, and ultimately higher cognitive processing controlled by the hippocampus. The physiology of VGSC and its essentiality for neurotransmitter release is well known across species. The hippocampus is known to be critically involved in cognitive function, including learning and memory. The adverse consequences of a chemical interference at the VCSC will depend both on severity, duration, and developmental timing, indicating that exposure could produce different effects at different developmental windows of exposure. It is important to note that this could also occur in other areas of the brain as VGSC are foundational to the structure and function of all neurons. Here we focus on the hippocampus because of its well-known ties to cognition, and downstream outcome of concern for many chemical exposures, but there is less empirical evidence and biological knowledge on the adverse consequences in other brain areas, The overall weight of evidence for this AOP is strong. Gaps in our understanding include the specific critical developmental windows and the quantitative relationship of binding to VGSC and subsequent disruption and cognitive function. Although quantitative information is limited at all levels of KERs, a number of regulatory applications of this AOP for DNT assessment have been identified.

Events in order:
1. Molecular initiating event: Binding to voltage-gated sodium channel [molecular level]
2. Key event: Disruption of sodium channel gating kinetics [cellular level]
3. Key event: Disruption, action potential generation [cellular level]
4. Key event: Altered neurotransmission in development [cellular level]
5. Key event: Hippocampal anatomy, Altered [tissue level]
6. Key event: Hippocampal Physiology, Altered [tissue level]
7. Adverse outcome: Cognitive function, decreased [individual level]

Causal links:
- Binding to voltage-gated sodium channel leads to Disruption of sodium channel gating kinetics (adjacent)
- Disruption of sodium channel gating kinetics leads to Disruption, action potential generation (adjacent)
- Disruption, action potential generation leads to Altered neurotransmission in development (adjacent)
- Altered neurotransmission in development leads to Hippocampal anatomy, Altered (adjacent)
- Hippocampal anatomy, Altered leads to Hippocampal Physiology, Altered (adjacent)
- Hippocampal Physiology, Altered leads to Cognitive function, decreased (adjacent)

Prototypical stressors: Pyrethrins and Pyrethroids

Taxa (evidence): Rattus norvegicus (high), mouse (high), humans (high)
Life stages: During development and at adulthood, During brain development
Sex: Male (high), Female (high)

Development strategy:
This AOP was originally started as a case study for an evidence-based AOP informed IATA for a single chemical developmental neurotoxicity hazard characterization. This case study was developed to support human health hazard characterization of the pyrethroid pesticidal active substance, deltamethrin, and as a proof of concept on the applicability of the data provided in the Developmental Neurotoxicity In vitro Battery. The goal of the IATA exercise was to apply mechanistic understanding of toxicity pathways for regulatory decision making (DNT IVB OECD, 2023). A Plant Protection Products Panel EFSA Working Group of experts was established for the development of the IATA and the outcome was published in OECD IATA Case Study Program (OECD IATA Cs n362., 2022). The IATA culminated with strong empirical evidence that deltamethrin interacts with the biological target (MIE) and may subsequently cascade through a series of measurable KEs, ultimately resulting in an adverse health outcome (AO). In this IATA Key Event Relationships (KERs) provided evidence for causality using experimental data only for deltamethrin. Although the MIE and early KEs had strong empirical support, the more downstream KEs and KERs did not. The empirical support was weak or moderate for most of the downstream KERs and when limited to evidence from only a single chemical, most KERs were not adjacent.
To develop a tool to apply mechanistic understanding for human health protection, a stressor agonistic AOP supported by a strong weight of evidence was developed. To do so several literature review tools were used in a step wise approach. Artificial Intelligence Tools (i.e., topic modeling) were employed to identify additional essential Key Events and to increase the scope of empirical evidence. Mapping of the literature landscape analysis culminated in identification of a new downstream KE. A chemically agnostic AOP was then developed by conducting both systematic broad and focused literature searches (i.e., searching literature using systematic search terms and, most importantly, providing a transparent description of how the literature was searched and selected) in order to collect empirical evidence in support of proposed KERs. Finally, in line with the AOP development handbook, a search was done in the AOP Wiki to find existing KEs and KERs that may be common to those in the newly developed AOP. Several downstream KEs and KERs originally described and published in AOP 42, were adopted. Finally, expert discussions of the following contributors fostered further development on this new AOP: Iris Mangas, Antonio F. Hernandez, Kevin Crofton, Mary Gilbert, Martin Paparella, Anna Price, Tim Shafer, Laura Martino, Martina Panzarea, Andrea Terron.

Evidence for chemical initiation (Binding to voltage-gated sodium channel):
Due to their importance in neurons, sodium channels are known molecular targets of neurotoxins and neurotoxicants (Wakeling et al., 2012). There is strong evidence implicating the voltage-sensitive sodium channel as the principal site of insecticidal action of pyrethroids, which has led to extensive studies of the action of pyrethroids on mammalian sodium channels. Binding studies using radioactive pyrethroid demonstrated specific binding of the pyrethroid to rat brain VGSC α subunits (Trainer et al., 1997).

Regulatory relevance (Cognitive function, decreased):
A prime example of impairments in cognitive function as the adverse outcome for regulatory action is developmental lead exposure and IQ function in children (Bellinger, 2012). In addition, testing for the impact of chemical exposures on cognitive function, often including spatially-mediated behaviors, is an integral part of both EPA and OECD developmental neurotoxicity guidelines (USEPA, 1998; OECD, 2007).

Overall assessment:
Determination of confidence in the overall AOP as a basis to support specific regulatory application relies on the biological plausibility, empirical support, and quantitative understanding of the KERs, as well as the evidence supporting essentiality of the KEs. Table 1 provides an overall summary of the weight of evidence based on the evaluations of the individual linkages from the Key Event Relationship pages. It indicates how biological plausibility and empirical evidence improved with the new work reported here (e.g. from moderate to strong of biological plausibility of KER749.
Please, refer to Appendix B1. Statistical Analysis report for the description of the methodology and individual assessment in the Expert Knowledge Elicitation.
Table 1. Summary table with the assessment of the relative level of confidence in the overall AOP based on rank ordered weight of evidence elements and Expert Knowledge Elicitation. KER1. Binding to VGSC leads to disruption of sodium channel gate kinetics; KER2. Disruption of sodium channel gate kinetics leads to disruption of action potential; KER3. Disruption of action potential leads to altered neurotransmission during development; KER4. Altered neurotransmission during development leads to hippocampal anatomy altered; KER749. Hippocampal anatomy altered leads to hippocampal physiology altered; KER748. Hippocampal physiology altered leads to cognitive function decrease.
​ | KER2605​ Direct KER | KER2625 Direct KER | KER3242​ Direct KER | KER3243​ Direct KER | KER749 with new data​ Direct KER | KER748 with new data​ Direct KER
Biological Plausibility​ ​ | STRONG​ ​ | STRONG​ ​ | STRONG​ ​ | STRONG​ ​ | From moderate to STRONG​ ​ | From moderate to STRONG​ ​
Empirical Evidence​ ​ | STRONG​ ​ | STRONG​ ​ | MODERATE​ ​ | MODERATE​ ​ | From moderate to MODERATE-STRONG​ ​ | From moderate to STRONG​ ​

Domain of applicability:
Chemicals: This AOP applies to a wide range of chemicals that binds to VGSC. Well recognized prototypical stressors include natural toxins, TTX (classic stressor), pyrethrins and pyrethroids.
Pyrethrins and Pyrethroids
Natural toxins, produced by animals, plants and microorganisms, target VGSCs through diverse strategies developed over millions of years of evolution. The sodium transients can be antagonised by TTX (tetrodotoxin) (Káradóttir et al., 2008; Berrett et al., 2017) which is the classic stressor. Classic and well-studied stressors for VGSCs are pyrethroid insecticides. Indeed, it is well known and accepted that pyrethroids bind to the α subunit of the neuronal VGSC (Trainer et al., 1997; Smith et al., 1997; Smith and Soderlund, 1998, 2001; Catterall et al., 2007; Cao et al., 2011). Mutations in the α subunit of both insects (Lee and Soderlund, 2001; Smith et al., 1997) and mammals (Vais et al., 2000, 2001; Wang et al., 2001) alter the sensitivity of VGSCs to pyrethroids, supporting the conclusion that pyrethroid interact with the α subunit (Shafer et al., 2005). The β subunit has been observed to modulate the affinity of pyrethroid interaction with the channel (Smith and Soderlund, 1998). Further work indicates that deltamethrin effects on sodium currents were dependent on subunit-combinations and the embryonically expressed Nav1.3/β3 channels were more sensitive than the Nav1.2/β1 channels expressed in adulthood. Moreover, the Nav1.3/β3 channels were particularly sensitive to cyano-containing pyrethroids (type II pyrethroids, e.g., cypermethrin, β-cyfluthrin, esfenvalerate and fenpropathrin) but not for the type I pyrethroids permethrin and tetramethrin (Meacham et al. 2008). Additional studies demonstrated that orthologous channels with a high degree of amino acid sequence conservation differ in both their functional properties and their sensitivity to pyrethroid insecticides. Thus, e.g. human Nav1.3 channels are not only less sensitive than the rat Nav1.3 channels but also less sensitive than the relatively less sensitive rat Nav1.2 channels (Tan and Soderlund, 2009, Bal-Price et.al., 2008).
However, the action of pyrethroid insecticides on sodium channels in invertebrate and vertebrate nerve preparation has been widely documented over the past decades and extensively and critically summarised in numerous reviews (Soderlund et al., 2002; Chahine, 2018). Based on their chemical structure and clinical symptoms of toxicity, pyrethroids are classified in type I and type II. Following the binding to a VGSC specific isoform/s, pyrethroids slow down the activation (or opening), of VGSC. In addition, they reduce the rate of VGSC inactivation (or closing) and shift to the membrane potentials at which VGSC activate (or open) to a more hyperpolarised state (Narahashi, 1996). As a result, sodium channels open at more hyperpolarised potential and remain open for longer, allowing an increased influx of sodium ions that can eventually depolarise the neuronal membrane. Type II pyrethroidsprolong VGSCs inactivation more than type I pyrethroids, leading to a depolarisation-dependent block. These differences in channel open times contribute to the distinct toxicological profiles of these chemicals (Verschoyle and Aldridge 1980 Ray, 2001). See Figure 5 below from Shafer et al. (2005), summarises the effects of pyrethroids on individual channels, whole-cell sodium currents and action potentials.
Figure 5: Pyrethroid effects on neuronal excitability. Pyrethroids inhibit the function of ‘gates’ that control sodium flux through VGSC, delaying inactivation (indicated by the double arrow between states) of the channel and allowing continued sodium flux. After depolarisation ends, pyrethroid-mediated VGSC remain open, resulting in a ‘tail’ current. Type I pyrethroids action results in a series of action potentials, while type II pyrethroids cause greater membrane depolarisation, leading to a depolarisation-dependent block. Source: Shafer et al., 2005.

Essentiality of the key events:
In accordance with the OECD AOP Handbook the essentiality addresses the impact of manipulation of a given KE on the downstream sequence of KEs defined for the AOP.
It is noted that for this AOP it is widely accepted that each of the key events is essential. In addition, a number of publications using knock-out methods were retrieved for the different KEs. Although they do not provide conclusive evidence on essentiality they have been compiled and used for both essentiality and biological plausibility of the KERs (see Table 3 in Appendix E).
The mutation studies addressing the KERs within this AOP have been carried out both in vitro and in vivo. Specifically, for KER4 these types of studies have been conducted in knockout mouse models. These studies combine electrophysiological analyses of acute brain slices with methods (e.g., immunohistochemistry) to characterize role of knockout proteins in hippocampal function. Since KE3 and KE4 are usually measured in the same study, it is difficult to determine which one occurs first (KEup) and which occurs later (KEdown). As a result, no firm conclusion can be drawn on essentiality, but this evidence is considered proof of it.

Weight of evidence:
Biological Plausibility
| | Defining Question | High (Strong) | Moderate | Low (Weak)
1.Support for Biological Plausibility of KERS | Direct or Indirect KER | Is there a mechanistic relationship between KEup and KEdown consistent with established biological knowledge? | Extensive understanding of the KER based on extensive previous documentation and broad acceptance. | KER is plausible based on analogy to accepted biological relationships, but scientific understanding is incomplete | Empirical support for association between KEs, but the structural or functional relationship between them is not understood.
KER1: KER2605 Binding to voltage-gated sodium channel leads to Altered kinetics of sodium channel | Direct | The biological plausibility for this KER is strong. It is a well-accepted fact that ion channels are integral membrane proteins that control the passage of various ions (Na+, K+, Ca2+, Cl−) across lipid membranes in cells. The direction of ion transport through an open ion channel is governed by the electrochemical gradient for the particular ion species across the membrane in question. There is overwhelming evidence that binding of a chemical to a VGSC alters sodium channels kinetics. This is well supported by studies in which individual channel residues are mutated, and these mutations alter the ability of different chemicals to interact with the sodium channel to alter its gating kinetics (e.g. Vais et al., 2000; 2001). The stereospecific nature of effects of many different compounds on VGSC function further supports that specific binding leads to alterations in the kinetics of the channel (Soderlund 1985; Brown et al., 1988; Narahashi 1982).
KER2: KER2625 Altered kinetics of sodium channel leads to Disruption in action potential generation | Direct | The biological plausibility of KER2 (Altered kinetics of sodium channel leads to Disruption in action potential generation) is strong. The rising phase of an action potential is caused by the opening of voltage-gated sodium channels. These ion channels are activated once the cell’s membrane potential reaches a threshold and open immediately. The electrochemical gradients drive sodium into the cell causing a strong and abrupt depolarization characteristic of an action potential. The falling phase of the action potential is caused by the inactivation of the VGSCs stopping further sodium influx, and the opening of voltage-gated potassium channels. As K+ concentrations inside the cell are very high, channels open and the current flow out serves to restore the membrane potential toward its resting state. However, the efflux of K+ ions is large, leading to a hyperpolarisation (undershoot phase) of the membrane potential. Ultimately the voltage-gated K+ channels close and the membrane potential returns to its resting state. This is very well-established textbook knowledge. While it is well accepted that various combinations of channel types in a cell can give rise to differences in the shape and time course of the action potential, the underlying biological principles and relationships between VGSC and action potentials are maintained. Expression of VGSCs is spatially and temporally dependent and have differential expression during CNS development. It is clear that as in the adult, binding to VGSC isoforms will also disrupt the channel gating kinetics and action potential generation in the developing brain (see reviews by Shafer et al., 2005; Soderlund et al., 2002).
KER3: KER3242 Disruption of action potential leads to altered neurotransmission during development. | Direct | The process of disruption of action potentials leading to changes in neurotransmission represents a very well-established principle of neurobiology that is widely described in the published literature and basic neuroscience textbooks. The biological plausibility is strong. This process is the basis of routine neurophysiological studies investigating the development, function and disturbance of neuronal networks. It is not only biologically plausible that alterations in action potential shape, duration and patterns could lead to altered neurotransmission, but also that this occurs in adult and developing nervous systems.
KER4: KER3243 Altered neurotransmission during development leads to altered hippocampal anatomy | Direct | The biological plausibility of altered neurotransmission during the development and further impairment of hippocampal anatomy is strong. Extensive evidence supports the notion that disruption of neurotransmission during development can induce micro-structural morphological changes in the hippocampus. This can occur due to the effect of various factors such as genetic mutations, brain damage, environmental toxins, and stress during vulnerable periods of brain development. Impaired synaptic transmission may occur at pre- or postsynaptic level and involves disruption of the normal functioning of neurotransmitters, their receptors, or scaffolding proteins. The strength of the synaptic transmission can be modulated by the amount of neurotransmitter released, the number of receptors on the postsynaptic cell, and their sensitivity to the neurotransmitter due to alterations in the number and conductance of postsynaptic receptors (Graziane and Dong, 2022; Hestrin, 2015). In case of presynaptic dysfunction, either too much or too little neurotransmitter may be released into the synaptic cleft, whereas in postsynaptic dysfunction, the postsynaptic neuron may not respond adequately to that neurotransmitter. In both cases, the altered synaptic transmission may have pre- or postsynaptic morphological consequences, including e.g. number of docked vesicles at the nerve terminal, or the number, density and morphology of dendrite spines. These changes may affect the structure and function of neural circuits and may underlie behavioral deficits (Bonnycastle et al., 2021).
KER5: KER749 Hippocampal anatomy altered leads to hippocampal physiology altered | Direct | The biological plausibility of alterations in hippocampal structure impacting synaptic function and plasticity in the brain is strong. Because synaptic transmission in the hippocampus relies on the integrity of contacts and the reliability of electrical and chemical transmission between pre- and post-synaptic neurons, it is well accepted that interference on the anatomical levels will largely impact the functional output on the neurophysiological level (Knowles, 1992; Schultz and Engelhardt, 2014). Extensive research has provided substantial data on the characteristics supporting a direct link between alterations in neuronal anatomy (axon and dendritic spines morphology, shape and density, vesicular proteins and release, synaptogenesis and neuronal network formation) and neurotransmission, particularly in the context of activity-dependent changes in synaptic strength (synaptic plasticity), best exemplified in the phenomenon of long-term potentiation (LTP). For instance, spine structure is closely linked to synapse function, as the size of spine heads scales with synaptic strength (Matsuzaki et al., 2001; Noguchi et al., 2011). Moreover, the shape and number of spines can be modified by the induction of synaptic plasticity (Matsuzaki et al., 2001; Tønnesen et al., 2014; Zhou et al., 2004). These anatomical alterations in hippocampus lead to changes in the electrophysiological properties of this brain region. Specifically, they serve as physiological readouts of hippocampal function at the synaptic level. The most common physiological readouts were revealed as impairments in basal neurotransmission, synaptic inhibition, and synaptic plasticity (LTP and LTD) (Schnell et al.,2002; Ehrlich & Malinow, 2004; Ehrlich & Malinow, 2004; Schmeisser et al., 20129). As detailed in KER4, these same activity-dependent processes are invoked as mechanistic underpinnings for how neuronal activity impacts structure, especially in the developing brain.
KER6: KER748 Hippocampal Physiology Altered leads to Cognitive Function Decreased | Direct | The biological plausibility of the KER is rated as strong. It is well accepted that the normal hippocampal function is critical for the acquisition and memory of context and spatially mediated tasks in rodents and humans (Sweatt, 2016).
Empirical Support
| | Defining Question | High (Strong) | Moderate | Low (Weak)
2. Empirical Support for KERs | Direct or Indirect KER | Does empirical evidence support that a change in KEup leads to an appropriate change in KEdown? Does KEup occur at lower doses and earlier time points than KE down and is the incidence of KEup > than that for KEdown? Inconsistencie s | Multiple studies showing dependent change in both events following exposure to a wide range of specific stressors. No or few critical data gaps or conflicting data | Demonstrated dependent change in both events following exposure to a small number of stressors. Some inconsistencies with expected pattern that can be explained by various factors. | Limited or no studies reporting dependent change in both events following exposure to a specific stressor; and/or significant inconsistencies in empirical support across taxa and species that don’t align with hypothesized AOP
KER1: KER2605 Binding to voltage-gated sodium channel leads to Altered kinetics of sodium channel | Direct | The empirical evidence for this KER is STRONG. A wide variety of natural-occurring toxins have been demonstrated to interact with VGSCs and alter function of the channel. These toxins include TTX, the poison in fugu (pufferfish); scorpion and sea anemone toxins, brevotoxins from dinoflagellates, ciguatoxins and some conotoxins from fish-hunting snails. VGSCs possess six or more distinct receptor sites on the VGSC protein, and binding to each of these sites has differential effects on channel kinetics. For example, TTX binds at site 1, irreversibly blocking the pore of the channel and preventing sodium from moving through the channel. Brevotoxin binds to site 5, enhancing activation and preventing inactivation of the channel. The binding of delta conotoxin to site 6 slows channel inactivation (Catterall et al. 2007). Ample knowledge is also available for synthetic pyrethroid insecticides which bind to the sodium channel α-subunit altering the normal gating kinetics of VGSC. Initial studies attempting to label the specific binding site of pyrethroids were unsuccessful due to the extreme lipophilicity and the modest potency of pyrethroid radioligands. The subsequent development of more potent radioligands demonstrated high affinity saturable binding to sodium channels in the brain. However, the high lipophilicity of pyrethroids still limited the sensitivity of the assay and obscured the identification of the single binding site responsible for pyrethroid action (Soderlund et al., 2002; Trainer et al., 1997). Despite these limitations, there remains overwhelming evidence that binding of pyrethroids to VGSC alters sodium channel kinetics. Mutations in the VGSC in insects alter gating kinetics by decreasing the sensitivity of the channel to pyrethroids, and provide resistance to their toxicity (Vais et al., 2000; 2001). In addition, the effects of pyrethroids are stereospecific where some isomers can interact with and modify channel function while other isomers are unable to bind and have no effect on channel kinetics (Soderlund 1985; Brown et al., 1988; Narahashi 1982). These properties of this class of insecticides on VGSCs are well established in the literature and have been extensively reviewed by Soderlund et al. (2002).
KER2: KER2625 Altered kinetics of sodium channel leads to Disruption in action potential generation | Direct | The empirical evidence of KER2 is STRONG. As described in KE2, natural toxins like TTX bind to VGSC and block all electrical activity including action potentials. The relationship of VGSC and action potential generation has been widely demonstrated with a variety of other stressors (e.g., local anesthetics, anticonvulsants and other pharmacological agents (Hwang et al., 2020; Lee et al., 2017). A large body of literature on pyrethroids insecticides has confirmed their ability to alter action potential firing in both insect and mammalian peripheral and central in vitro and in vivo preparations. These studies have been extensively reviewed (Soderlund et al., 2002; Narahashi et al., 1998; Bloomquist, 1996
KER3: KER3242 Disruption of action potential leads to altered neurotransmission during development. | Direct | The empirical evidence of KER3 is STRONG. There is abundant empirical evidence in the published literature supporting the basic biology underlying this KER. A variety of insults including chemical insults can alter action potential generation and impair synaptic transmission (e.g. Seabrook et al., 1989; Joy et al., 1990; Staatz-Benson and Hosko, 1986; Hong et al., 1986; Gilbert et al., 1989. Eells and Dubocovich, 1988; Hossain et al., 2008; Shafer et al., 2008). These data have been generated in a wide variety of models from insects to mammalian models, including embryonic neurons and adult neuronal preparations. For a more detailed explanation, and examples of chemicals and mechanisms leading to altered neurotransmission, the readers are referred to https://openbooks.lib.msu.edu/neuroscience/chapter/drug-and-toxin-effects/
KER4: KER3243 Altered neurotransmission during development leads to altered hippocampal anatomy | Direct | The evidence supporting this KER is considered MODERATE. Neurites of single cells in culture grow and retract dependending on the level of neuronal activation (Cohan and Kater, 1986). Pharmacological block of action potentials by saxitoxin curtails synaptic transmission in PC12 and SH-SY5Y cell lines and inhibits neurite outgrowth (O’Neill et al., 2017). Electrical stimulation to activate synaptic transmission induces rapid input-specific changes in dendritic structure; however, these changes are reversed when neurotransmission is blocked (Kirov and Harris, 1999). These phenomena have been demonstrated in developing hippocampal cultures, dissociated neuronal cultures, organotypic slices and in intact organisms. The number, volume, density, and shape of dendritic spines can all be altered with electrical stimulation. Spine growth is input specific, occurs only close to activated parts of the dendrite, and can be eliminated by blocking synaptic transmission at the postsynaptic receptor. Chronic blockade of neuronal activity leads to the reversible growth of dendritic spines in the hippocampus, while persistent activity-dependent changes in spine structure contributes to the development and refinement of neural circuitry (Maletic-Savatic et al., 1999; Kirov and Harris, 1999). Cultured cortical neurons deprived of action potentials by an extended period of tetrodotoxin (TTX) treatment initially showed a marked increase in size and frequency of mEPSCs, indicating a rise in the postsynaptic response to glutamate. Morphologically, these neurons retracted their dendrites, lost dendritic spines, and eventually degenerated over a period of 1–2 weeks. Neuronal morphological deterioration was prevented by blockade of glutamatergic AMPA receptors (Fishbein and Segal, 2007). As such, the block of action potential generation and consequent neurotransmission impairment can lead to altered morphology by both direct and indirect means. Both higher and lower levels of activity can drive structural change in positive and negative directions, at ultrastructural and macrostructural scales. For example, unrelated to neuronal damage, elevated levels of electrical activity accompanying epilepsy reduce spine number (Geineisman et al., 1990). Sensory deprivation leading to lower activity levels in neurons can increase the number of newly formed spines. Some examples include monocular deprivation in the mouse that eliminates electrical activity in visual cortex neurons in one hemisphere, doubles the number of newly formed spines in the binocular region of the same hemisphere (Hofer et al., 2009). Similarly, trimming the whiskers of rats to eliminate excitation of somatosensory neurons leads to an increased number of spines and an outgrowth of dendritic trees into the barrel field of the cortex (Vees et al., 1998). With a delay of several days, axons from the neighboring neurons, unaffected by the deprivation, grow toward the deprived region. These adjacent neurons, although unaffected by the deprivation, experience altered activity levels, triggering their axonal growth. In both visual and somatosensory models, structural plasticity is most pronounced during specific limited time windows in brain development. In the hippocampus, electrical stimulation of afferents alters spine number and morphology of pyramidal and granule cell neurons in vitro and in vivo (Kirov et al., 2004; Kirov and Harris, 1999; Geineisman et al., 1990; Maletoc-Savatic et al., 1999) and increases neurogenesis in the adult dentate gyrus (Chun et al., 2006; 2009). Activity-dependent structural changes in connectivity have been amply documented in adult networks and in the developing brain. It is widely accepted that activity-dependent morphological growth and restructuring is paramount in development. Specific patterns of change may be different in the mature versus the developing nervous system, but that activity is the trigger of structural change is not in doubt.
KER5: KER749 Hippocampal anatomy altered leads to hippocampal physiology altered | Direct | Empirical support for this KER is rated as MODERATE. There is no doubt that alteration of the structure of the hippocampus can lead to alterations of its function. Both in vivo and in vitro studies have demonstrated that changes in glial and neuronal cell number or morphology impact physiological function in the hippocampus. Alterations in neurite number, length and complexity have been documented in hippocampal slice cultures with corresponding changes in synaptic function (Hosokawa et al., 1995). Chemical stressors (e.g., prenatal alcohol, developmental Pb exposure, hypoxia), nutritional deficits, and selective lesion models demonstrate a correlative link between altered structure and impaired synaptic function within the hippocampus (Gil-Mohapel et al., 2010; Berman and Hannigan, 2000; Palop et al., 2010; Ieraci and Herrera, 2007). Numerous examples of a direct linkage between hippocampal anatomy and hippocampal physiology are evident in knock out or transgenic mouse models (e.g., Lessman et al., 2011), a few of which are detailed below. Mutations of the tyrosine kinase gene, Fyn, during development increased the number of neurons in the dentate gyrus and CA subfields of the hippocampus. Fyn mutant mice also exhibited impairments in long term potentiation in hippocampal CA1 whereas two other forms of short-term plasticity remained intact (Grant et al., 1992). Neuroregluin-2 (NRG2) is a growth factor that is highly expressed in the hippocampal dentate gyrus where it contributes to synaptogenesis of newborn granule cells. In hippocampal slice cultures, inducible microRNA targeting strategies have shown that suppression of NRG2 reduced synaptogenesis of inhibitory neurons and impaired dendritic outgrowth and maturation of glutamatergic synapses. These anatomical alterations were accompanied by reductions in the amplitude of excitatory synaptic currents. The magnitude of the impairment was dependent on the timing of the infection and could be eliminated with overexpression of NRG2 in this in vitro model (Lee et al., 2015). Brain-derived neurotrophic factor (BDNF) activation of CREB-activated gene expression plays a documented role in hippocampal synaptogenesis, dendrite formation, and synaptic plasticity in the developing and adult nervous systems (Lessmann et al., 2011; Panja and Bramham, 2014). Jacob is a protein that translocates to the nucleus upon activation of BDNF-dependent pathways and is involved in both neuronal plasticity and neurodegeneration. Hippocampal neurons in culture derived from Jacob/Nsmf knockout mice exhibit shorter neurites with reduced branching and fewer synaptic contacts. This effect was specific to hippocampal neurons, as cortical cells derived from the same animals did not display these abnormalities. In vivo, these animals exhibited a reduction of dendritic complexity of CA1 neurons, lower number of branches, and decreased spine density. Deficits in synaptic plasticity in the form of LTP accompanied these structural impairments (Spilker et al., 2016). Knockout of PSD-95 (a post-synaptic protein which regulates AMPA-R trafficking and synaptic maturation) impaired long term depression in CA1 neurons and decreased synaptic strength. Loss of PSD-95 thwarted the developmental increase in the number of functional AMPA-Rs expressing synapsis and prevented developmental changes in spine density and morphology (e.g., decreased spine size, a larger number of transient spines that were less stable), arresting synapses in a more immature state (Ehrlich et al., 2007). However, overexpression of PSD-95 increased synaptic strength (by enhancing LTD (Schnell et al.,2002; Ehrlich & Malinow, 2004). IKK/NF-κB signaling is critically involved in synapse formation and spine maturation in the adult brain. IKK/NF- B blockade in hippocampus of mutant animals was associated with reduced levels of mature spines and postsynaptic proteins (PSD95, SAP97, GluA1), and AMPAR-mediated basal synaptic transmission was suppressed. Exogenous Igf2 (IKK/NF-κB target) was able to restore synapse density and promote spine maturation (Schmeisser et al., 2012). In Alzheimer’s Disease, amyloid-β protein accumulates in the hippocampus and leads to the formation of amyloid plaques, neuritic dystrophy and aberrant sprouting of axon terminals of the hippocampus. In a developmental germ-line knockout mouse model, high levels of amyloid-β induced aberrant neuronal network excitability and altered innervation of inhibitory interneurons. Deficits in hippocampal plasticity were seen in the dentate gyrus without change in basal levels of synaptic transmission. In contrast, in area CA1, synaptic transmission was impaired while measures of synaptic plasticity remained intact (Palop et al., 2007). Other evidence for a direct linkage between hippocampal anatomy and hippocampal physiology comes from the area of adult neurogenesis. The neurogenesis process refers to the acquisition of new neurons on the hippocampus of the adult brain and is associated with enhanced hippocampal synaptic function and learning ability (Deng et al., 2010). Manipulations such as caloric restriction, exercise and hormones can enhance neurogenesis and increase synaptic transmission and plasticity (Kapoor et al., 2015; Trivino-Paredes et al., 2016; Deng et al., 2010). A reciprocal relationship also exists whereby increases in hippocampal neural activity serves to increase neurogenesis (Bruel-Jungerman et al., 2007, Bruel-Jungerman et al., 2009, Kameda et al., 2012). Manipulations that decrease hippocampal neurogenesis including exposure to antidepressants, hormone disruption, radiation, genetic ablation, stress, and alcohol are also associated with impaired synaptic function (Herrera et al., 2003; Saxe et al., 2006; Gilbert et al., 2016; Montero-Pedrazuela et al., 2006; Gil-Mohapel et al., 2010).
KER6: KER748 Hippocampal Physiology Altered leads to Cognitive Function Decreased | Direct | Empirical support for this KER is STRONG. The requisite of hippocampal integrity to optimal visuo-spatial context learning (i.e., episodic memory) in humans and spatial learning in rodents is well documented. In vivo recording in conscious behaving animals has demonstrated activity-dependent neural changes taking place in the hippocampus during spatial learning (Gruart and Delgado- Garcia, 2007). Impairments in hippocampal function induced by drugs, chemicals, lesions, nutritional deficiencies, mutant or knock out models that cause changes in synaptic transmission, plasticity, and hippocampal network activity, are coincident with deficits in spatial and context- based fear learning (O’Keefe and Nadel, 1978; Bannerman et al., 2014; Lynch, 2004; Verret et al., 2012). Similarly, treatments found to enhance or facilitate hippocampal synaptic transmission and plasticity are associated with improved learning and memory (Deng et al., 2010; Novkovic et al., 2015; Andrade et al., 2015; Trivino-Paredes et al., 2016). A few examples of a large literature are briefly summarized below. It is well known that n-Methyl-d-aspartate (NMDA)-mediated glutamatergic synaptic transmission is essential for the induction of hippocampal synaptic plasticity in the form of LTP. Blockade of this form of plasticity by selective NMDA-receptors blockers impairs LTP and hippocampal tests of learning and memory (reviewed in Sweatt, 2016). Perturbation of hippocampal plasticity and impaired spatial learning have been reported in adult offspring following prenatal ethanol exposure (An and Zhang, 2015). Developmental morphine exposure caused decreases in EPSPs and inhibition of LTP in CA1 neurons fEPSPs that resulted in decreased maze performance (Aghighi et al., 2019). Developmental nutrition deficiency and hypoxic stress are both associated with changes in synaptic structure, altered EPSPs, and hippocampal based cognitive behaviors (Dumets et al., 2020; Zhuravin et al., 2019). Rodent models of developmental TH insufficiency are associated with, impairments in hippocampal synaptic transmission and plasticity and are coincident with deficits in learning tasks that require the hippocampus (Opazo et al., 2008; Gilbert and Sui, 2006, Gilbert, 2011, Gilbert et al., 2016). There are also a number of mutant mouse models that have linked changes in hippocampal physiology with alteration in cognitive behaviors. The fyn mutant mouse (fyn is a tyrosine kinase pathway) displays impairments in hippocampal synaptic transmission and plasticity, as well as spatial learning deficits (Grant et al., 1992). Brain-derived neurotrophic factor (BDNF) knock out animals exhibit synaptic plasticity deficits and learning impairments (Aarse et al., 2016; Panja and Bramham, 2014). In the Jacob/Nfsm model which also exhibits pronounced alterations in BDNF-mediated signaling, hippocampal synaptic transmission and plasticity impairments were accompanied by deficits in contextual fear conditioning and novel location recognition tasks (Spilker et al., 2016). The aryl-hydrocabon (AhR) knockout was shown to decrease hippocampal mossy fibers and also impair maze performance (Powers et al., 2005). Knockout of SALM4/Lrfn3, a synaptic adhesion molecule that modulates NMDA receptor function, increases NMDA-mediated currents and enhances contextual fear memory. In this model, control level of performance could be restored via treatment with fluoxetine, a selective serotonin reuptake inhibitor (Li et al.,2021). Finally, a knockout of LIMK-1, a kinase associated with actin dynamics, was shown to alter hippocampal spine morphology and LTP, with subsequent changes in fear behaviors and a spatial learning task (Meng et al., 2002). In humans, hippocampal physiology assessed using neuroimaging reveals activation of hippocampus upon engagement in spatial learning and episodic memory providing a direct linkage of these two specific KEs (Burgess, 2002). In fMRI studies of congenitally hypothyroid children, or children born to women with altered thyroid function during pregnancy, changes in hippocampal activity patterns during memory encoding and retention were observed and associated with memory impairments (Wheeler et al., 2012; 2015; Willoughby et al., 2013; 2014).

Known modulating factors:
Not applicable/not investigated in detail.

Quantitative considerations:
For the current AOP, quantitation of the relationships between KEs is limited. For KER 1 and KER 2, several software packages are available and give a clear and simple description of the voltage and current clamp methods. The software allows setting Na conductance levels and predicts resultant nerve action potentials. These models could be used to estimate the quantitative link between alterations in VGSC kinetics and action potential generation or disruption (MIE to KE2 in this AOP). In addition, as reported in this AOP, the quantitative relationship between the alteration of VGSC kinetics and the action potential generation has been modelled for tetramethrin but not for other pyrethroids. The timescale for the response-response of KER1 and KER2 should be considered as immediate.
Models for quantification of the remaining downstream part of the AOP are not currently available. For KER3, quantification could be feasible if future research uses the methods described in this AOP. By applying these methods, it would be possible to calculate the response-response relationship between the concentration-dependent perturbation of the action potential and the concentration-dependent downstream effect in the NNF assay. This investigation could be done at different stages of development.
A similar experimental approach could be taken to define the quantitative relationship between all remaining downstream KEs and the AO. However, different methodologies and metrics may be needed depending on the type of neuron, brain region and function in the central nervous system.

Potential applications:
The development of the new KE (KE 2005) referred to us ‘Altered neurotransmission during development’ has been a critical knowledge compilation in this AOP. The regulatory relevance of the in vitro testable KE “Altered neurotransmission during development” is now further supported by the characterization of mechanistic KERs within this augmented AOP. These KERs link the KEs “altered hippocampal anatomy” and “altered hippocampal physiology” to the AO “decreased cognitive function”. The biological plausibility and empirical evidence supporting these KERs have been assessed as moderate to strong.
This KE occurs in all life stages. As the balance between excitatory and inhibitory neurotransmission shapes hippocampal circuitry, any perturbation of this balance can lead to abnormal network activity (Cherubini et al., 2021). The methods and test systems used to measure abnormal network activity aresimilar in developmental or adult life stages. In addition, upstream KEs and pathways occurring in all life stages can lead to alteration in neurotransmission. However, in this AOP, KE 2005 pertains to the developmental period, because it is recognized that the biological and toxicological consequences can be different when disruption of neurotransmission occurs during development, versus adult life stages. It is well recognized that an infant’s brain contains more neurons at birth than that of an adult, and the developing brain undergoes remarkable remodelling to achieve mature neural circuits via processes like apoptosis and synaptic pruning. As brain development matures further activity-dependent remodelling will strengthen circuits that prove more relevant and weaken others that are less frequently used. Such remodelling is more prominent in the first 2 years of life in humans and again during adolescence, with neural activity being a key driver for synaptic pruning. Thus, disruption of the formation of precise neural circuits during critical stages of brain development (i.e., perinatal and adolescence) may underlie neurodevelopmental disorders (Faust et al., 2021; see KER4 description and life stage applicability).
In mammals, it is well known that activity-dependent neuronal remodelling and the timing of this process depends on the brain region and cellular subtypes. This AOP focused on the hippocampal region (as detailed in Appendix C) since hippocampal circuits have been more extensively studied, particularly in relation to regulated chemicals. Furthermore, the hippocampus has been causally linked to measurable AOs (e.g., learning and memory) in rodent models. While several model circuits for studying activity-dependent neuronal remodelling are available for many brain regions, future work is required to develop an AOP and KERs for other brain areas.
There are uncertainties in this new chemically agnostic AOP, including but not limited to knowledge gaps regarding quantitative relationships between KEs and the subsequent adverse impacts on cognitive functions, species extrapolation issues common to all animal based AOPs, and possible lower sensitivity of rodent cognition models commonly used in regulatory studies. This also holds true for developing AOPs for other brain regions, since this AOP is focused on the AO of altered hippocampal-based cognitive function. However, regarding the utility of the MEA-based neural network formation (NNF) assay (OECD, 2023) for use in chemical regulation, it is important to note that it uses cortical cell cultures. Thus, an effect on the NNF assay may not necessarily correlate with changes in the hippocampal-based spatial cognitive tests commonly used in regulatory in vivo DNT studies. It is biologically highly plausible that disturbed cortical cell based NNF generalizes to an adverse effect within other brain regions. Acute exposure to deltamethrin does alter function of hippocampal networks grown on MEAs (Meyer et al., 2008), supporting the possibility of generalization of a similar effect if hippocampal neurons were to be used in the NNF in place of cortical neurons. For chemical regulation the derivation of relevant PoDs is more important than the prediction of any specific neurodevelopmental disorder at the organism level.
The newly developed KE 2005 can be measured using many methodologies that examine neural connectivity (i.e., neurotransmission), including the in vitro NNF assay. A standardized NNF test system to assess the potential impact of chemical exposure on neural network formation and function has been developed using rodent cortical neurons (Frank et al., 2017). This NNF assay is considered valid, biologically relevant and reliable by OECD (OECD, 2023) and the US EPA (US EPA, 2020a,b). An analysis for the regulatory use of the rodent primary cortical cell-based NNF assay and the additional 16 in vitro DNT assays has also been performed, and this may be contextualized with the uncertainties for in vivo data based uncertainties (Paparella et al., 2020).
The NNF assay represents a developing and relatively complex in vitro multi-cellular test system that includes many key neurodevelopmental processes, and provides a readout of neurophysiological function measured by changes in synaptic activity (i.e, general network activity, network bursting, network connectivity). If such activity is disturbed, it is likely caused by one or more upstream KEs (in this linear AOP or in a potential AOP network) that have previously been disturbed and not compensated at the (multi)cellular level. If these functional in vitro changes are large enough, they will disrupt neurological functions in an organism, ultimately eliciting negative effects. Within experimental systems, a positive response often holds greater regulatory relevance than a negative one, be it in vitro or in vivo. This is because none of these systems fully encompass all aspects of human higher cerebral functions, or the characteristics exhibited by humans in their natural state, including aspects such as metabolism, kinetics, molecular and cellular characteristics. Thus, positive effects observed in in vitro models, or in rodent in vivo studies, should be considered indicators of toxicity. Their impact in real life human conditions depends on additional factors such as (epi)genetic background, socioeconomic status, diet, lifestyle, stress, infections and chemical co-exposures.
The direct regulatory relevance of these disruptions, if integrated with other toxicological information, can be used to derive a PoD, which will be the basis for setting a health-based guidance value. To facilitate regulatory use in decision making, an agreed tiered testing strategy approach for use of in vitro data would be helpful. This approach should include the MEA-based NFF assay as well as the remaining assays in the DNT IVB together with interpretive guidance on the MEA/NFF outcomes for quantitative human health risk assessment.

References:
Bal-Price, A. K., Suñol, C., Weiss, D. G., van Vliet, E., Westerink, R. H. S., & Costa, L. G. (2008). Application of in vitro neurotoxicity testing for regulatory purposes: Symposium III summary and research needs. NeuroToxicology, 29(3), 520-531. https://doi.org/10.1016/j.neuro.2008.02.008
Berret E, Barron T, Xu J, Debner E, Kim EJ and Kim JH, 2017. Oligodendroglial excitability mediated by glutamatergic inputs and Nav1.2 activation. Nature Communications, 8(1), 1–15. https://doi.org/10.1038/s41467–017–00688–0
Catterall, W. A., Cestèle, S., Yarov-Yarovoy, V., Yu, F. H., Konoki, K., & Scheuer, T. (2007). Voltage-gated ion channels and gating modifier toxins. Toxicon : official journal of the International Society on Toxinology, 49(2), 124–141. https://doi.org/10.1016/j.toxicon.2006.09.022
Chahine M (ed.), 2018. Voltage-gated Sodium Channels: Structure, Function and Channelopathies.246. Springer.
Cherubini E, Di Cristo G, Avoli M. Dysregulation of GABAergic Signaling in Neurodevelomental Disorders: Targeting Cation-Chloride Co-transporters to Re-establish a Proper E/I Balance. Front Cell Neurosci. 2022 Jan 5;15:813441. doi: 10.3389/fncel.2021.813441
Faust, T.E., Gunner, G. & Schafer, D.P. Mechanisms governing activity-dependent synaptic pruning in the developing mammalian CNS. Nat Rev Neurosci 22, 657–673 (2021). https://doi.org/10.1038/s41583-021-00507-y
Frank CL, Brown JP, Wallace K, Mundy WR, and Shafer TJ, 2017. From the Cover: Developmental Neurotoxicants Disrupt Activity in Cortical Networks on Microelectrode Arrays: Results of Screening 86 Compounds During Neural Network Formation. Toxicological Sciences, 160(1), 121–135. https://doi.org/10.1093/toxsci/kfx169
Káradóttir R, Hamilton NB, Bakiri Y and Attwell D, 2008. Spiking and nonspiking classes of oligodendrocyte precursor glia in CNS white matter. Nature Neuroscience, 11(4), 450–456. https://doi.org/10.1038/nn2060
Meacham CA, Brodfuehrer PD, Watkins JA and Shafer TJ , 2008. Developmentally-regulated sodium channel subunits are differentially sensitive to alpha-cyano containing pyrethroids. Toxicology and applied pharmacology, 231(3), 273–281. https://doi.org/10.1016/j.taap.2008.04.017
Narahashi T, 1996. Neuronal ion channels as the target sites of insecticides. Pharmacology and Toxicology, 79(1), 1–14
OECD Initial Recommendations on Evaluation of Data from the Developmental Neurotoxicity (DNT) In-Vitro Testing Battery; Series on Testing and Assessment No. 377. 2023. Available at: https://one.oecd.org/document/ENV/CBC/MONO(2023)13/en/pdf
Paparella M, Hougaard Bennekou S, and Bal-Price A, 2020.An analysis of the limitations and uncertainties of in vivo developmental neurotoxicity testing and assessment to identify the potential for alternative approaches. Reproductive Toxicology, 96; 327-336. https://doi.org/10.1016/j.reprotox.2020.08.002
Shafer TJ, Meyer DA and Crofton KM, 2005. Developmental neurotoxicity of pyrethroid insecticides: critical review and future research needs. Environmental Health Perspectives, 113(2), 123–136. https://doi.org/10.1289/ehp.7254
Smith TJ and Soderlund DM, 1998. Action of the pyrethroid insecticide cypermethrin on rat brain IIa sodium channels expressed in xenopus oocytes. Neurotoxicology, 19(6), 823–832.
Smith TJ and Soderlund DM, 2001. Potent actions of the pyrethroid insecticides cismethrin and cypermethrin on rat tetrodotoxin-resistant peripheral nerve (SNS/PN3) sodium channels expressed in Xenopus oocytes. Pesticide Biochemistry and Physiology, 70(1), 52–61. https://doi.org/10.1006/pest.2001.2538
Smith TJ, Lee SH, Ingles PJ, Knipple DC and Soderlund DM, 1997. The L1014F point mutation in the house fly Vssc1 sodium channel confers knockdown resistance to pyrethroids. Insect Biochemistry and Molecular Biology, 27(10), 807–812. https://doi.org/10.1016/S0965–1748(97)00065–9
Smith, E and Jonides, J. (1997). Working Memory: A View from Neuroimaging. Cognitive Psychology, 33:5-42.
Soderlund DM, Clark JM, Sheets LP, Mullin LS, Piccirillo VJ, Sargent D,and Weiner ML, 2002. Mechanisms of pyrethroid neurotoxicity: implications for cumulative risk assessment. Toxicology, 171(1), 3–59.
Tan J and Soderlund DM, 2009. Human and rat Nav1.3 voltage-gated sodium channels differ in inactivation properties and sensitivity to the pyrethroid insecticide tefluthrin. Neurotoxicology,30(1),81-9. doi: 10.1016/j.neuro.2008.10.008.
Trainer VL, McPhee JC, Boutelet-Bochan H, Baker C, Scheuer T, Babin D,and Catterall WA, 1997. High affinity binding of pyrethroids to the α subunit of brain sodium channels. Molecular Pharmacology, 51(4), 651–657
US EPA., 2020a., Agency Issue Paper: Use of New Approach Methodologies to Derive Extrapolation Factors and Evaluate Developmental Neurotoxicity for Human Health Risk Assessment. EPA HQ OPP 2020-0263
US EPA., 2020b., Peer Review of the Use of New Approach Methodologies (NAMs) to Derive Extrapolation Factors and Evaluate Developmental Neurotoxicity for Human Health Risk Assessment. FIFRA Scientific Advisory Panel Meeting Minutes and Final Report No. 2020-02
Vais H, Atkinson S, Eldursi N, Devonshire AL, Williamson MS, Usherwood PN. A single amino acid change makes a rat neuronal sodium channel highly sensitive to pyrethroid insecticides. FEBS Lett. 2000 Mar 24;470(2):135-8.https://doi.org/10.1016/S0014-5793(00)01305-3
Vais H, Williamson MS, Devonshire AL, and Usherwood PN, 2001. The molecular interactions of pyrethroid insecticides with insect and mammalian sodium channels. Pest Management Science ,57(10),877-88. https://doi.org/10.1002/ps.392Wang et al., 2001